Axin2 (MGI:MGI:1270862)
GO-CAM causal activity model. Organism: Mus musculus.

Annotated activities:
- Axin2 has I-SMAD binding; input Smad7 [physical interaction: PMID 16601693]
- Axin2 acts causally upstream of or within regulation of Wnt signaling pathway [direct assay: PMID 9554852]
- Axin2 acts causally upstream of or within intramembranous ossification [mutant phenotype: PMID 15790973]
- Axin2 acts causally upstream of or within chondrocyte differentiation involved in endochondral bone morphogenesis [mutant phenotype: PMID 19623616]
- Axin2 acts causally upstream of or within negative regulation of osteoblast differentiation [mutant phenotype: PMID 15790973]
- Axin2 acts causally upstream of or within cell population proliferation (occurs in mammary gland; acts on population of stem cell) [mutant phenotype: PMID 20569694]
- Axin2 acts causally upstream of or within secondary heart field specification [genetic interaction: PMID 22711842]
- Axin2 acts causally upstream of or within regulation of chondrocyte development [mutant phenotype: PMID 19623616]
- Axin2 acts causally upstream of or within somitogenesis [direct assay: PMID 12636920]
- Axin2 acts causally upstream of or within negative regulation of cell population proliferation [mutant phenotype: PMID 15790973]
- Axin2 acts causally upstream of or within bone mineralization [mutant phenotype: PMID 19623616]
- Axin2 has protein binding; input Gsk3b [physical interaction: PMID 9554852]
- Axin2 has protein binding; input Apc [physical interaction: PMID 9554852]
- Axin2 has protein binding; input Ctnnb1 [physical interaction: PMID 9554852]
- Axin2 has ubiquitin protein ligase binding; input Rnf111 [physical interaction: PMID 16601693]
Other statements:
- Axin2 (located in nucleus) [direct assay: PMID 21991325]